Reaction: 9,9-dicis-zeta-Carotene (MNXM1092808) = 9,15,9-tricis-zeta-Carotene (MNXM1094247)
Not balanced or not checked.
Compounds:
- 9,9-dicis-zeta-Carotene (MNXM1092808; biggM:dczcaro)
- 9,15,9-tricis-zeta-Carotene (MNXM1094247; biggM:tczcaro)

The same reaction in each source database:
- BiGG: 9,9-dicis-zeta-Carotene = 9,15,9-tricis-zeta-Carotene

Names: 9,15,9-tricis-zeta-carotene cis-trans-isomerase; Zeta-carotene isomerase

Source identifiers: BiGG ZISO, BiGG ZISO_h
MetaNetX MNXR163292
